U 0126 (part 5 of 7)
Homo sapiens, Comparative Toxicogenomics Database, MeSH C113580

- U 0126 promotes the reaction [1-Methyl-4-phenyl-1,2,3,6-tetrahydropyridine results in decreased phosphorylation of MAPK3 protein] (PMID 19857570)
- U 0126 promotes the reaction [Arsenic Trioxide results in increased phosphorylation of MAPK3 protein] (PMID 21594580)
- U 0126 promotes the reaction [Curcumin inhibits the reaction [Mitomycin results in increased phosphorylation of MAPK3 protein]] (PMID 21810436)
- U 0126 promotes the reaction [dehydrocrenatidine results in decreased phosphorylation of MAPK3 protein] (PMID 34076342)
- U 0126 promotes the reaction [Plant Extracts results in decreased phosphorylation of MAPK3 protein] (PMID 28181379)
- U 0126 promotes the reaction [puag-haad results in decreased phosphorylation of MAPK3 protein] (PMID 39171862)
- U 0126 results in decreased expression of and results in decreased phosphorylation of MAPK3 protein (PMID 34580807)
- U 0126 results in decreased phosphorylation of and results in decreased activity of MAPK3 protein (PMID 14757120, 15019843, 15231676)
- U 0126 inhibits the reaction [cholix toxin, Vibrio cholerae results in increased phosphorylation of MAPK8 protein] (PMID 28087840)
- U 0126 inhibits the reaction [Quercetin results in increased phosphorylation of MAPK9 protein] (PMID 14688022)
- U 0126 inhibits the reaction [Docetaxel results in increased expression of MCL1 protein] (PMID 17317842)
- U 0126 inhibits the reaction [Benzo(a)pyrene results in increased phosphorylation of MDM2 protein] (PMID 20840854)
- U 0126 inhibits the reaction [Pravastatin results in increased phosphorylation of MDM2 protein] (PMID 15625077)
- [Temozolomide co-treated with U 0126] results in decreased expression of MGMT protein (PMID 36176197)
- [Temozolomide results in decreased susceptibility to Temozolomide] inhibits the reaction [[U 0126 co-treated with Temozolomide] results in decreased expression of MGMT protein] (PMID 36176197)
- [[Temozolomide results in decreased susceptibility to Temozolomide] which results in increased susceptibility to U 0126] which results in increased expression of MGMT protein (PMID 36176197)
- U 0126 inhibits the reaction [arsenite results in increased expression of MIR21 mRNA] (PMID 22387281)
- U 0126 inhibits the reaction [benzyl isothiocyanate results in increased expression of MIR99A mRNA] (PMID 31587482)
- U 0126 inhibits the reaction [Tetradecanoylphorbol Acetate results in increased phosphorylation of MKNK1 protein] (PMID 12781867)
- U 0126 inhibits the reaction [gadodiamide results in increased expression of MMP1 protein] (PMID 19561517)
- U 0126 inhibits the reaction [Particulate Matter results in increased expression of MMP1 mRNA polymorphism] (PMID 19337515)
- U 0126 inhibits the reaction [Particulate Matter results in increased secretion of MMP1 protein] (PMID 19337515)
- U 0126 inhibits the reaction [Tetradecanoylphorbol Acetate results in increased expression of MMP1 protein] (PMID 20004183)
- U 0126 promotes the reaction [puag-haad results in decreased expression of MMP1 protein] (PMID 39171862)
- U 0126 inhibits the reaction [Tetradecanoylphorbol Acetate results in increased expression of MMP13 protein] (PMID 20004183)
- SB 203580 affects the reaction [U 0126 promotes the reaction [Plant Extracts results in decreased expression of MMP2 protein]] (PMID 28181379)
- U 0126 inhibits the reaction [2-amino-1-methyl-6-phenylimidazo(4,5-b)pyridine results in increased expression of MMP2 protein] (PMID 22307971)
- U 0126 inhibits the reaction [Geraniin results in decreased expression of and results in decreased activity of MMP2 protein] (PMID 31184425)
- U 0126 inhibits the reaction [perfluorooctanoic acid results in increased expression of MMP2 mRNA] (PMID 29753068)
- U 0126 inhibits the reaction [perfluorooctanoic acid results in increased expression of MMP2 protein] (PMID 29753068)
- U 0126 inhibits the reaction [sodium arsenite results in increased expression of MMP2 mRNA] (PMID 21167264)
- U 0126 inhibits the reaction [sodium arsenite results in increased expression of MMP2 protein] (PMID 21167264)
- U 0126 inhibits the reaction [Tetradecanoylphorbol Acetate results in increased activity of MMP2 protein] (PMID 20599481)
- U 0126 inhibits the reaction [Tetradecanoylphorbol Acetate results in increased expression of MMP2 mRNA] (PMID 20599481)
- U 0126 inhibits the reaction [Vehicle Emissions results in increased expression of MMP2 mRNA] (PMID 26621329)
- U 0126 promotes the reaction [dehydrocrenatidine results in decreased expression of MMP2 protein] (PMID 34076342)
- U 0126 promotes the reaction [Plant Extracts results in decreased expression of MMP2 protein] (PMID 28181379)
- U 0126 promotes the reaction [salvianolic acid A results in decreased activity of MMP2 protein] (PMID 29385302)
- U 0126 inhibits the reaction [Tetradecanoylphorbol Acetate results in increased expression of MMP3 protein] (PMID 20004183)
- U 0126 inhibits the reaction [2-amino-1-methyl-6-phenylimidazo(4,5-b)pyridine results in increased expression of MMP9 protein] (PMID 22307971)
- U 0126 inhibits the reaction [Benzo(a)pyrene results in increased expression of MMP9 mRNA] (PMID 25724548)
- U 0126 inhibits the reaction [FSL-1 lipoprotein, synthetic results in increased expression of MMP9 mRNA] (PMID 25200491)
- U 0126 inhibits the reaction [FSL-1 lipoprotein, synthetic results in increased secretion of MMP9 protein] (PMID 25200491)
- U 0126 inhibits the reaction [perfluorooctanoic acid results in increased expression of MMP9 mRNA] (PMID 29753068)
- U 0126 inhibits the reaction [perfluorooctanoic acid results in increased expression of MMP9 protein] (PMID 29753068)
- U 0126 inhibits the reaction [sodium arsenite results in increased expression of MMP9 mRNA] (PMID 21167264)
- U 0126 inhibits the reaction [sodium arsenite results in increased expression of MMP9 protein] (PMID 21167264)
- U 0126 inhibits the reaction [sodium arsenite results in increased secretion of MMP9 protein] (PMID 15504454)
- U 0126 inhibits the reaction [Tetradecanoylphorbol Acetate results in increased secretion of and results in increased activity of MMP9 protein] (PMID 20152819)
- U 0126 inhibits the reaction [Tetradecanoylphorbol Acetate results in increased secretion of MMP9 protein] (PMID 12745093)
- U 0126 inhibits the reaction [TNF protein results in increased expression of and results in increased activity of MMP9 protein] (PMID 22705379)
- U 0126 affects the reaction [1-Methyl-4-phenylpyridinium affects the expression of MNAT1 mRNA] (PMID 12710931)
- U 0126 inhibits the reaction [sodium arsenite results in decreased expression of MTOR protein] (PMID 27107786)
- U 0126 inhibits the reaction [Benzo(a)pyrene results in increased expression of MUC5AC mRNA] (PMID 33421718)
- U 0126 inhibits the reaction [Benzo(a)pyrene results in increased expression of MUC5AC protein] (PMID 33421718)
- U 0126 inhibits the reaction [Cadmium Chloride results in increased expression of MUC8 mRNA] (PMID 26782637)
- U 0126 inhibits the reaction [nickel sulfate results in increased expression of MYC protein] (PMID 19135467)
- U 0126 promotes the reaction [Tamoxifen inhibits the reaction [Estradiol results in increased expression of NCOR2 mRNA]] (PMID 20406620)
- U 0126 promotes the reaction [Tamoxifen promotes the reaction [NCOR2 protein binds to PGR promoter]] (PMID 20406620)
- U 0126 promotes the reaction [Tamoxifen promotes the reaction [NCOR2 protein binds to TFF1 promoter]] (PMID 20406620)
- U 0126 affects the reaction [sodium arsenite affects the expression of NFATC1 protein] (PMID 29528074)
- U 0126 inhibits the reaction [[Chlorogenic Acid co-treated with Acetaminophen] results in increased phosphorylation of and affects the localization of and results in increased activity of NFE2L2 protein] (PMID 29136249)
- U 0126 inhibits the reaction [Dimethylformamide results in decreased activity of NFE2L2 protein] (PMID 31875996)
- U 0126 inhibits the reaction [Drugs, Chinese Herbal results in increased expression of and affects the localization of NFE2L2 protein] (PMID 28733231)
- U 0126 inhibits the reaction [Ethanol affects the localization of NFE2L2 protein] (PMID 22530035)
- U 0126 inhibits the reaction [Plant Extracts results in increased activity of NFE2L2 protein] (PMID 24646717)
- U 0126 inhibits the reaction [[Plant Extracts results in increased activity of NFE2L2 protein] which results in increased expression of NQO1 mRNA] (PMID 24646717)
- U 0126 inhibits the reaction [sodium arsenite results in increased expression of NFE2L2 protein] (PMID 27286880)
- U 0126 affects the reaction [sodium arsenite affects the expression of NFKB1 protein] (PMID 29528074)
- U 0126 inhibits the reaction [4-(N-methyl-N-nitrosamino)-1-(3-pyridyl)-1-butanone results in increased activity of NFKB1 protein] (PMID 18508827)
- U 0126 inhibits the reaction [titanium dioxide results in increased expression of NFKB1 protein] (PMID 31068539)
- U 0126 inhibits the reaction [arsenite results in increased phosphorylation of NFKBIA protein] (PMID 22387281)
- U 0126 inhibits the reaction [Folic Acid results in increased phosphorylation of NFKBIA protein] (PMID 26056802)
- U 0126 inhibits the reaction [Edaravone results in increased expression of NGF mRNA] (PMID 19954754)
- U 0126 inhibits the reaction [Edaravone results in increased expression of NGF protein] (PMID 19954754)
- U 0126 inhibits the reaction [[Cadmium Chloride results in increased abundance of Cadmium] which results in increased expression of NLRP3 protein] (PMID 34510229)
- U 0126 inhibits the reaction [Atrazine results in decreased expression of NOS2 protein] (PMID 27431321)
- U 0126 inhibits the reaction [propazine results in decreased expression of NOS2 protein] (PMID 27431321)
- U 0126 inhibits the reaction [Simazine results in decreased expression of NOS2 protein] (PMID 27431321)
- U 0126 inhibits the reaction [terbutylazine results in decreased expression of NOS2 protein] (PMID 27431321)
- U 0126 inhibits the reaction [Tetradecanoylphorbol Acetate results in increased expression of NOS2 protein] (PMID 20004183)
- U 0126 inhibits the reaction [Atrazine results in decreased expression of NOS3 protein] (PMID 27431321)
- U 0126 inhibits the reaction [Benzo(a)pyrene results in increased phosphorylation of NOS3 protein] (PMID 24685774)
- U 0126 inhibits the reaction [Oxygen deficiency results in decreased expression of NOS3 protein] (PMID 26906511)
- U 0126 inhibits the reaction [Progesterone results in increased phosphorylation of NOS3 protein] (PMID 18710710)
- U 0126 inhibits the reaction [propazine results in decreased expression of NOS3 protein] (PMID 27431321)
- U 0126 inhibits the reaction [Resveratrol results in increased phosphorylation of and results in increased activity of NOS3 protein] (PMID 22314268)
- U 0126 inhibits the reaction [[Resveratrol results in increased phosphorylation of and results in increased activity of NOS3 protein] which results in increased abundance of Nitric Oxide] (PMID 22314268)
- U 0126 inhibits the reaction [Simazine results in decreased expression of NOS3 protein] (PMID 27431321)
- U 0126 inhibits the reaction [terbutylazine results in decreased expression of NOS3 protein] (PMID 27431321)
- U 0126 inhibits the reaction [TRPM7 affects the reaction [Glucose results in decreased expression of NOS3 protein]] (PMID 24223965)
- sodium arsenite inhibits the reaction [U 0126 results in increased activity of NOTCH1 protein] (PMID 23566955)
- U 0126 inhibits the reaction [o,p'-DDT results in increased activity of NOTCH1 protein] (PMID 18791200)
- U 0126 inhibits the reaction [2-amino-1-methyl-6-phenylimidazo(4,5-b)pyridine results in increased expression of NOX1 protein] (PMID 22307971)
- U 0126 inhibits the reaction [Oxygen deficiency results in increased expression of NOX4 protein] (PMID 26906511)
- U 0126 inhibits the reaction [Dimethylformamide results in decreased expression of NQO1 protein] (PMID 31875996)
- U 0126 inhibits the reaction [TNF protein results in decreased expression of NR1H2 mRNA] (PMID 19883121)
- U 0126 inhibits the reaction [TNF protein results in decreased expression of NR1H3 mRNA] (PMID 19883121)
- U 0126 inhibits the reaction [Estradiol results in increased activity of NR5A1 protein] (PMID 19549922)
- [U 0126 co-treated with Emodin] results in increased cleavage of PARP1 protein (PMID 27032576)
- U 0126 inhibits the reaction [BPDE-II results in increased cleavage of PARP1 protein] (PMID 15572374)
- U 0126 inhibits the reaction [[cholix toxin, Vibrio cholerae co-treated with TNF protein] results in increased cleavage of PARP1 protein] (PMID 28087840)
- U 0126 inhibits the reaction [Emodin results in increased cleavage of PARP1 protein] (PMID 27032576)
- U 0126 inhibits the reaction [Fenretinide results in increased cleavage of PARP1 protein] (PMID 25246272)
- U 0126 inhibits the reaction [luteolin-7-glucoside results in increased cleavage of PARP1 protein] (PMID 34165247)
- U 0126 inhibits the reaction [morusin results in increased cleavage of PARP1 protein] (PMID 33035517)
- U 0126 inhibits the reaction [nimbolide results in increased expression of PARP1 protein modified form] (PMID 29962003)
- U 0126 inhibits the reaction [picrasidine I results in increased cleavage of PARP1 protein] (PMID 39194337)
- U 0126 inhibits the reaction [Quercetin results in increased cleavage of PARP1 protein] (PMID 14688022)
- U 0126 promotes the reaction [dihydromyricetin results in increased cleavage of PARP1 protein] (PMID 27539140)
- U 0126 promotes the reaction [Doxorubicin results in increased cleavage of PARP1 protein] (PMID 15557793)
- U 0126 promotes the reaction [Flavanones results in increased cleavage of PARP1 protein] (PMID 21616090)
- U 0126 inhibits the reaction [Chlorpyrifos results in increased expression of PAX6 mRNA] (PMID 28112198)
- U 0126 affects the reaction [[sodium arsenite results in increased abundance of Arsenic] which affects the expression of PCNA protein] (PMID 33396024)
- [U 0126 results in decreased susceptibility to Estradiol] which results in decreased expression of PCNA protein (PMID 29890199)
- [U 0126 results in decreased susceptibility to Glyphosate] which results in decreased expression of PCNA protein (PMID 29890199)
- U 0126 promotes the reaction [PPARG protein results in increased expression of PCSK9 protein] (PMID 22593575)
- U 0126 affects the reaction [1-Methyl-4-phenylpyridinium affects the expression of PCYT1A mRNA] (PMID 12710931)
- U 0126 affects the reaction [1-Methyl-4-phenylpyridinium affects the expression of PDCD2 mRNA] (PMID 12710931)
- U 0126 inhibits the reaction [PDGFB protein results in increased phosphorylation of and results in increased activity of RPS6KB1 protein] (PMID 15919668)
- U 0126 promotes the reaction [2-(4-morpholinyl)-8-phenyl-4H-1-benzopyran-4-one inhibits the reaction [PDGFB protein results in increased phosphorylation of and results in increased activity of RPS6KB1 protein]] (PMID 15919668)
- U 0126 results in decreased susceptibility to [PDGFB protein binds to PDGFB protein] (PMID 23457620)
- U 0126 inhibits the reaction [methoxyacetic acid promotes the reaction [Promegestone results in increased activity of PGR protein]] (PMID 15103026)
- U 0126 promotes the reaction [Tamoxifen inhibits the reaction [Estradiol results in increased expression of PGR mRNA]] (PMID 20406620)
- [Chelating Agents binds to Copper] inhibits the reaction [U 0126 results in increased expression of PIK3R1 protein modified form] (PMID 30911355)
- U 0126 affects the reaction [1-Methyl-4-phenylpyridinium affects the expression of PIN1 mRNA] (PMID 12710931)
- U 0126 affects the reaction [1-Methyl-4-phenylpyridinium affects the expression of PLA2G1B mRNA] (PMID 12710931)
- U 0126 inhibits the reaction [Doxorubicin results in increased expression of PLAU mRNA] (PMID 15557793)
- U 0126 inhibits the reaction [Doxorubicin results in increased expression of PLAU protein] (PMID 15557793)
- U 0126 inhibits the reaction [sodium arsenite results in increased expression of PLAU mRNA] (PMID 21167264)
- U 0126 inhibits the reaction [sodium arsenite results in increased expression of PLAU protein] (PMID 21167264)
- U 0126 inhibits the reaction [indeno(1,2,3-cd)pyrene results in increased expression of POU5F1 protein] (PMID 35687267)
- U 0126 inhibits the reaction [TNF protein results in decreased expression of PPARA mRNA] (PMID 19883121)
- U 0126 inhibits the reaction [Acetaldehyde inhibits the reaction [Rosiglitazone results in increased activity of PPARG protein]] (PMID 17030193)
- U 0126 inhibits the reaction [Acetaldehyde results in increased phosphorylation of and results in decreased activity of PPARG protein] (PMID 17030193)
- U 0126 inhibits the reaction [bisphenol A results in increased expression of PPARG mRNA] (PMID 31075703)
- U 0126 inhibits the reaction [deoxynivalenol results in increased expression of PPARG mRNA] (PMID 18485432)
- U 0126 affects the reaction [1-Methyl-4-phenylpyridinium affects the expression of PPP1CC mRNA] (PMID 12710931)
- U 0126 affects the reaction [1-Methyl-4-phenylpyridinium affects the expression of PPP2R2A mRNA] (PMID 12710931)
- PRKD2 protein modified form inhibits the reaction [U 0126 results in decreased expression of PTK2 mRNA] (PMID 36740185)
- PRKD2 protein modified form inhibits the reaction [U 0126 results in decreased expression of RUNX2 mRNA] (PMID 36740185)
- PRKD2 protein modified form inhibits the reaction [U 0126 results in decreased expression of SPP1 mRNA] (PMID 36740185)
- U 0126 inhibits the reaction [sodium arsenite results in decreased expression of PTEN protein] (PMID 26432159)
- pyrazolanthrone promotes the reaction [U 0126 inhibits the reaction [2-aminodiphenyl results in increased expression of PTGS2 protein]] (PMID 22288910)
- U 0126 inhibits the reaction [2-aminodiphenyl results in increased expression of PTGS2 protein] (PMID 22288910)
- U 0126 inhibits the reaction [4-(N-methyl-N-nitrosamino)-1-(3-pyridyl)-1-butanone results in increased activity of PTGS2 protein] (PMID 18805435)
- U 0126 inhibits the reaction [bisphenol A results in increased expression of PTGS2 mRNA] (PMID 26546977)
- U 0126 inhibits the reaction [camphorquinone results in increased expression of PTGS2 protein] (PMID 26658076)
- U 0126 inhibits the reaction [Chlorpyrifos results in increased expression of PTGS2 protein] (PMID 23416140)
- U 0126 inhibits the reaction [Lipopolysaccharides results in increased expression of PTGS2 protein] (PMID 24967690)
- U 0126 inhibits the reaction [[nickel sulfate co-treated with macrophage stimulatory lipopeptide 2] results in increased expression of PTGS2 protein] (PMID 20600219)
- U 0126 inhibits the reaction [sodium arsenite results in increased expression of PTGS2 mRNA] (PMID 23376440)
- U 0126 inhibits the reaction [sodium arsenite results in increased expression of PTGS2 protein] (PMID 23968725)
- U 0126 inhibits the reaction [Sodium Fluoride results in increased expression of PTGS2 protein] (PMID 19376214)
- U 0126 inhibits the reaction [Taurocholic Acid results in increased expression of PTGS2 protein] (PMID 26518876)
- U 0126 inhibits the reaction [Tetradecanoylphorbol Acetate results in increased expression of PTGS2 protein] (PMID 20004183)
- U 0126 inhibits the reaction [titanium dioxide results in increased expression of PTGS2 protein] (PMID 31068539)
- U 0126 affects the reaction [1-Methyl-4-phenylpyridinium affects the expression of PTPN21 mRNA] (PMID 12710931)
- U 0126 affects the reaction [1-Methyl-4-phenylpyridinium affects the expression of PTPN9 mRNA] (PMID 12710931)
- U 0126 affects the reaction [1-Methyl-4-phenylpyridinium affects the expression of RACK1 mRNA] (PMID 12710931)
- U 0126 inhibits the reaction [Cisplatin results in increased expression of RAD23B protein] (PMID 21742020)
- U 0126 promotes the reaction [Curcumin inhibits the reaction [Mitomycin results in increased expression of RAD51 protein]] (PMID 21810436)
- U 0126 promotes the reaction [[Mitomycin co-treated with Curcumin] results in decreased expression of RAD51 mRNA] (PMID 21810436)
- U 0126 affects the reaction [1-Methyl-4-phenylpyridinium affects the expression of RAF1 mRNA] (PMID 12710931)
- U 0126 affects the reaction [1-Methyl-4-phenylpyridinium affects the expression of RBBP5 mRNA] (PMID 12710931)
- U 0126 affects the reaction [1-Methyl-4-phenylpyridinium affects the expression of RBBP6 mRNA] (PMID 12710931)
- U 0126 inhibits the reaction [sodium arsenite results in decreased expression of RECK mRNA] (PMID 21167264)
- U 0126 inhibits the reaction [sodium arsenite results in decreased expression of RECK protein] (PMID 21167264)
- [alpha-cyano-(3,4-dihydroxy)-N-benzylcinnamide co-treated with U 0126] inhibits the reaction [Nicotine promotes the reaction [RELA protein binds to STAT3 protein modified form]] (PMID 18448488)
- U 0126 affects the reaction [sodium arsenite affects the expression of RELA protein] (PMID 29528074)
- U 0126 inhibits the reaction [arsenite results in increased phosphorylation of and affects the localization of RELA protein] (PMID 22387281)
- U 0126 inhibits the reaction [arsenite results in increased phosphorylation of RELA protein] (PMID 36343453)
- U 0126 inhibits the reaction [[Iron-Dextran Complex results in increased abundance of Iron] which affects the localization of RELA protein] (PMID 33285147)
- U 0126 inhibits the reaction [Nicotine promotes the reaction [RELA protein binds to STAT3 protein modified form]] (PMID 18448488)
- U 0126 inhibits the reaction [perfluorooctanoic acid affects the localization of RELA protein] (PMID 29753068)
- U 0126 inhibits the reaction [sodium arsenite results in increased activity of RELA protein] (PMID 22706169)
- U 0126 inhibits the reaction [titanium dioxide results in increased expression of RELA protein] (PMID 31068539)
- U 0126 promotes the reaction [sodium arsenite affects the localization of RELA protein] (PMID 22706169)
- U 0126 results in decreased expression of and results in decreased activity of RHOA protein (PMID 26828592)
- U 0126 inhibits the reaction [Cisplatin results in increased phosphorylation of RPS6KA1 protein] (PMID 21742020)
- U 0126 inhibits the reaction [tert-Butylhydroperoxide results in increased phosphorylation of RPS6KA1 protein] (PMID 17003459)
- U 0126 inhibits the reaction [Fenretinide results in increased phosphorylation of RPS6KA2 protein] (PMID 25246272)
- [U 0126 co-treated with SB 203580] inhibits the reaction [sodium arsenite results in increased activity of RPS6KA5 protein] (PMID 12547826)
- U 0126 inhibits the reaction [sodium arsenite results in increased activity of RPS6KA5 protein] (PMID 12547826)
- U 0126 affects the reaction [Cadmium Chloride results in increased phosphorylation of RPS6KB1 protein] (PMID 28302721)
- [U 0126 co-treated with 2-(1H-indazol-4-yl)-6-(4-methanesulfonylpiperazin-1-ylmethyl)-4-morpholin-4-ylthieno(3,2-d)pyrimidine] results in decreased phosphorylation of RPS6KB1 protein (PMID 22101421)
- U 0126 inhibits the reaction [butylparaben results in decreased phosphorylation of RPS6KB1 protein] (PMID 29319206)
- U 0126 inhibits the reaction [Cadmium Chloride results in increased phosphorylation of and results in increased activity of RPS6KB1 protein] (PMID 21984483)
- U 0126 inhibits the reaction [Estradiol results in increased phosphorylation of RPS6KB1 protein] (PMID 31614463)
- U 0126 inhibits the reaction [sodium arsenite results in increased phosphorylation of RPS6KB1 protein] (PMID 26432159)
- U 0126 affects the reaction [1-Methyl-4-phenylpyridinium affects the expression of RRAS2 mRNA] (PMID 12710931)
- RUNX2 protein affects the susceptibility to U 0126 (PMID 37562720)
- U 0126 inhibits the reaction [Dimethylformamide results in decreased degradation of RXRA protein] (PMID 31875996)
- U 0126 affects the reaction [1-Methyl-4-phenylpyridinium affects the expression of SCARB2 mRNA] (PMID 12710931)
- U 0126 affects the reaction [1-Methyl-4-phenylpyridinium affects the expression of SDHA mRNA] (PMID 12710931)
- U 0126 affects the reaction [1-Methyl-4-phenylpyridinium affects the expression of SEPTIN2 mRNA] (PMID 12710931)
- U 0126 affects the reaction [1-Methyl-4-phenylpyridinium affects the expression of SEPTIN7 mRNA] (PMID 12710931)
- U 0126 inhibits the reaction [Catechin results in decreased expression of SERPINE1 mRNA] (PMID 17379280)
- U 0126 inhibits the reaction [Nickel results in increased expression of SERPINE1 mRNA] (PMID 11504687)
- U 0126 inhibits the reaction [Quercetin results in decreased expression of SERPINE1 mRNA] (PMID 17379280)
- U 0126 inhibits the reaction [TNF protein results in increased expression of and results in increased secretion of SERPINE1 protein] (PMID 16458614)
- U 0126 inhibits the reaction [TNF protein results in increased expression of SERPINE1 mRNA] (PMID 16458614)
- [Tretinoin co-treated with U 0126] results in increased cleavage of SET protein (PMID 34058077)
- U 0126 promotes the reaction [[Estradiol co-treated with Progesterone] results in decreased expression of SHH mRNA] (PMID 20660070)
- U 0126 inhibits the reaction [antimony trichloride results in decreased expression of SIRT1 protein] (PMID 30055241)
- U 0126 affects the reaction [1-Methyl-4-phenylpyridinium affects the expression of SLC18A1 mRNA] (PMID 12710931)
- U 0126 inhibits the reaction [Aldosterone results in increased expression of SNAI1 mRNA] (PMID 17596522)
- U 0126 inhibits the reaction [[sodium arsenite results in increased abundance of Arsenic] which results in increased expression of SNAI1 mRNA] (PMID 33396024)
- U 0126 inhibits the reaction [[sodium arsenite results in increased abundance of Arsenic] which results in increased expression of SNAI1 protein] (PMID 33396024)
- U 0126 inhibits the reaction [Cisplatin results in increased expression of SNAI2 mRNA] (PMID 21618587)
- U 0126 inhibits the reaction [[sodium arsenite results in increased abundance of Arsenic] which results in increased expression of SNAI2 mRNA] (PMID 33396024)
- U 0126 inhibits the reaction [[sodium arsenite results in increased abundance of Arsenic] which results in increased expression of SNAI2 protein] (PMID 33396024)
- U 0126 affects the reaction [1-Methyl-4-phenylpyridinium affects the expression of SNAP23 mRNA] (PMID 12710931)
- U 0126 promotes the reaction [1-Methyl-4-phenyl-1,2,3,6-tetrahydropyridine results in increased expression of SNCA mRNA alternative form] (PMID 19857570)
- U 0126 inhibits the reaction [Glucose deficiency results in increased degradation of SOD1 protein] (PMID 17309078)
- U 0126 inhibits the reaction [Tetradecanoylphorbol Acetate results in increased expression of and results in increased activity of SOD2 protein] (PMID 17309078)
- U 0126 inhibits the reaction [Tetradecanoylphorbol Acetate results in increased expression of SOD2 mRNA] (PMID 17309078)
- U 0126 inhibits the reaction [Alendronate results in increased expression of SP1 mRNA] (PMID 33522294)
- U 0126 inhibits the reaction [Alendronate results in increased expression of SP1 protein] (PMID 33522294)
- U 0126 inhibits the reaction [Estradiol results in increased activity of SP1 protein] (PMID 17088408)
- U 0126 inhibits the reaction [Genistein results in increased activity of SP1 protein] (PMID 17088408)
- U 0126 inhibits the reaction [glycitein results in increased activity of SP1 protein] (PMID 17088408)
